L-histidine degradation into L-glutamate in Vibrio cholerae serotype O1 (strain ATCC 39541 / Classical Ogawa 395 / O395)

Class: Amino-acid degradation

Sub-pathway: N-formimidoyl-L-glutamate from L-histidine
Step 2 of 3: Urocanate hydratase, gene hutU (VC0395_A0823), UniProt A5F1X6, EC 4.2.1.49
  4-imidazolone-5-propanoate = trans-urocanate + H2O [RHEA:13101]
  Cofactors: NAD(+)
  Location: Cytoplasm
  Evidence for the pathway: by sequence model
Step 3 of 3: Imidazolonepropionase, gene hutI (VC0395_A0825), UniProt A5F1X8, EC 3.5.2.7
  4-imidazolone-5-propanoate + H2O = N-formimidoyl-L-glutamate [RHEA:23660]
  Cofactors: Zn(2+), Fe(3+)
  Location: Cytoplasm
  Evidence for the pathway: by sequence model

Sub-pathway: L-glutamate from N-formimidoyl-L-glutamate (hydrolase route)
Step 1 of 1: Formimidoylglutamase, gene hutG (VC0395_A0824), UniProt A5F1X7, EC 3.5.3.8
  N-formimidoyl-L-glutamate + H2O = formamide + L-glutamate [RHEA:22492]
  Cofactors: Mn(2+)
  Evidence for the pathway: by sequence model
